Causal activity model. Organism: Schizosaccharomyces pombe.

1. acetate CoA-transferase activity, enabled by ach1 [biological aspect of ancestor: GO_REF:0000033]
   acyl-CoA(4-) (located in mitochondrial matrix) + acetate (located in mitochondrial matrix) => acetyl-CoA(4-) (located in mitochondrial matrix) + carboxylic acid anion (located in mitochondrial matrix) [GO_REF:0000033]
   occurs in: mitochondrial matrix [PMID 12606555]
   part of: acetyl-CoA biosynthetic process [GO_REF:0000111]

2. acetyl-CoA synthetase activity, enabled by acs1 [biological aspect of ancestor: GO_REF:0000033]
   acetate (located in mitochondrial matrix) + coenzyme A(4-) (located in mitochondrial matrix) => acetyl-CoA(4-) (located in mitochondrial matrix) [GO_REF:0000033]
   occurs in: mitochondrial matrix [GO_REF:0000024]
   part of: acetyl-CoA biosynthetic process [GO_REF:0000002]

3. pantothenate kinase activity, enabled by ptk1 [biological aspect of ancestor: GO_REF:0000033]
   (R)-pantothenate (located in cytosol) => (R)-4'-phosphonatopantothenate(3-) (located in cytosol) [GO_REF:0000033]
   occurs in: cytosol [GO_REF:0000033, PMID 16823372]
   part of: coenzyme A biosynthetic process [GO_REF:0000033]

4. phosphopantothenate--cysteine ligase activity, enabled by ppc1 [biological aspect of ancestor, mutant phenotype: GO_REF:0000033, PMID 23091701]
   L-cysteine zwitterion (located in cytosol) + (R)-4'-phosphonatopantothenate(3-) (located in cytosol) => N-[(R)-4-phosphonatopantothenoyl]-L-cysteinate(3-) (located in cytosol) [GO_REF:0000033, PMID 23091701]
   occurs in: cytosol [PMID 16823372]
   part of: coenzyme A biosynthetic process [GO_REF:0000033, PMID 23091701]

5. phosphopantothenoylcysteine decarboxylase activity, enabled by hal3 [direct assay: PMID 23962284]
   N-[(R)-4-phosphonatopantothenoyl]-L-cysteinate(3-) (located in cytosol) => D-pantetheine 4'-phosphate(2-) (located in cytosol) [PMID 23962284]
   occurs in: cytosol [GO_REF:0000033, PMID 16823372]
   part of: coenzyme A biosynthetic process [PMID 23962284]

6. pantetheine-phosphate adenylyltransferase activity, enabled by cab4 [sequence orthology: GO_REF:0000024]
   D-pantetheine 4'-phosphate(2-) (located in cytosol) => 3'-dephospho-CoA(2-) (located in cytosol) [GO_REF:0000024]
   occurs in: cytosol [PMID 16823372]
   part of: coenzyme A biosynthetic process [GO_REF:0000033]

7. dephospho-CoA kinase activity, enabled by cab4 [biological aspect of ancestor: GO_REF:0000033]
   3'-dephospho-CoA(2-) (located in cytosol) => coenzyme A(4-) (located in cytosol) [GO_REF:0000033]
   occurs in: cytosol [PMID 16823372]
   part of: coenzyme A biosynthetic process [GO_REF:0000033]

8. dephospho-CoA kinase activity, enabled by cab5 [biological aspect of ancestor: GO_REF:0000033]
   3'-dephospho-CoA(2-) (located in cytosol) => coenzyme A(4-) (located in cytosol) [GO_REF:0000033]
   occurs in: extrinsic component of mitochondrial outer membrane [GO_REF:0000024]
   part of: coenzyme A biosynthetic process [GO_REF:0000033]

9. coenzyme A transmembrane transporter activity, enabled by leu5 [biological aspect of ancestor: GO_REF:0000033]
   coenzyme A(4-) (located in cytosol) => coenzyme A(4-) (located in mitochondrial matrix) [GO_REF:0000033]
   occurs in: mitochondrial inner membrane [GO_REF:0000033]
   part of: mitochondrial coenzyme A transmembrane transport (part of acetyl-CoA biosynthetic process) [GO_REF:0000033]

Gene products: ach1, acs1, cab4, cab5, hal3, leu5, ppc1, ptk1

Model: coenzyme A biosynthetic process (GO:0015937) and acetyl-CoA biosynthetic process (GO:0006085)